UME6 regulon
Saccharomyces cerevisiae S288C, Gene Ontology annotations (SGD)

Regulator gene: S000002615, DNA-binding transcriptional regulator UME6

Repressed targets (5):
- ATG8 (S000000174), ubiquitin-like protein ATG8: target of negative regulation of transcription by RNA polymerase II, mutant phenotype, during or as part of cellular response to nitrogen starvation, PMID 24881874
- ATG14 (S000000332), Atg14p: target of negative regulation of transcription by RNA polymerase II, mutant phenotype, during or as part of cellular response to nitrogen starvation, PMID 24881874
- ATG7 (S000001214), Atg7p: target of negative regulation of transcription by RNA polymerase II, mutant phenotype, during or as part of cellular response to nitrogen starvation, PMID 24881874
- ATG9 (S000002308), autophagy protein ATG9: target of negative regulation of transcription by RNA polymerase II, mutant phenotype, during or as part of cellular response to nitrogen starvation, PMID 24881874
- ATG1 (S000003148), serine/threonine protein kinase ATG1: target of negative regulation of transcription by RNA polymerase II, mutant phenotype, during or as part of cellular response to nitrogen starvation, PMID 24881874
